Curated chemical-gene interactions, Comparative Toxicogenomics Database (part 7 of 21)
Organism: Homo sapiens

- [[sodium arsenite results in increased abundance of Arsenic] co-treated with [manganese chloride results in increased abundance of the compound]] results in increased expression of FGF5 mRNA (PMID 39836092)
- [[sodium arsenite results in increased abundance of Arsenic] co-treated with [manganese chloride results in increased abundance of the compound]] results in decreased expression of FGF9 mRNA (PMID 39836092)
- [manganese chloride results in increased abundance of the compound] which results in decreased expression of FGFR1 mRNA (PMID 39836092)
- [[sodium arsenite results in increased abundance of Arsenic] co-treated with [manganese chloride results in increased abundance of the compound]] results in decreased expression of FHDC1 mRNA (PMID 39836092)
- [[sodium arsenite results in increased abundance of Arsenic] co-treated with [manganese chloride results in increased abundance of the compound]] results in decreased expression of FHL2 mRNA (PMID 39836092)
- [manganese chloride results in increased abundance of the compound] which results in increased expression of FHL3 mRNA (PMID 39836092)
- [[sodium arsenite results in increased abundance of Arsenic] co-treated with [manganese chloride results in increased abundance of the compound]] results in increased expression of FHL3 mRNA (PMID 39836092)
- [[sodium arsenite results in increased abundance of Arsenic] co-treated with [manganese chloride results in increased abundance of the compound]] results in decreased expression of FHOD1 mRNA (PMID 39836092)
- [[sodium arsenite results in increased abundance of Arsenic] co-treated with [manganese chloride results in increased abundance of the compound]] results in decreased expression of FIBP mRNA (PMID 39836092)
- [manganese chloride results in increased abundance of the compound] which results in decreased expression of FIG4 mRNA (PMID 39836092)
- [[sodium arsenite results in increased abundance of Arsenic] co-treated with [manganese chloride results in increased abundance of the compound]] results in decreased expression of FIG4 mRNA (PMID 39836092)
- [[sodium arsenite results in increased abundance of Arsenic] co-treated with [manganese chloride results in increased abundance of the compound]] results in decreased expression of FIGNL1 mRNA (PMID 39836092)
- [manganese chloride results in increased abundance of the compound] which results in increased expression of FILIP1L mRNA (PMID 39836092)
- [[sodium arsenite results in increased abundance of Arsenic] co-treated with [manganese chloride results in increased abundance of the compound]] results in decreased expression of FIRRM mRNA (PMID 39836092)
- [[sodium arsenite results in increased abundance of Arsenic] co-treated with [manganese chloride results in increased abundance of the compound]] results in increased expression of FJX1 mRNA (PMID 39836092)
- [manganese chloride results in increased abundance of the compound] which results in increased expression of FKBP14 mRNA (PMID 39836092)
- [[sodium arsenite results in increased abundance of Arsenic] co-treated with [manganese chloride results in increased abundance of the compound]] results in increased expression of FKBP14 mRNA (PMID 39836092)
- [manganese chloride results in increased abundance of the compound] which results in increased expression of FKBP15 mRNA (PMID 39836092)
- [manganese chloride results in increased abundance of the compound] which results in increased expression of FKBP4 mRNA (PMID 39836092)
- [[sodium arsenite results in increased abundance of Arsenic] co-treated with [manganese chloride results in increased abundance of the compound]] results in increased expression of FKBP4 mRNA (PMID 39836092)
- [[sodium arsenite results in increased abundance of Arsenic] co-treated with [manganese chloride results in increased abundance of the compound]] results in decreased expression of FKBP8 mRNA (PMID 39836092)
- [manganese chloride results in increased abundance of the compound] which results in increased expression of FKBPL mRNA (PMID 39836092)
- [[sodium arsenite results in increased abundance of Arsenic] co-treated with [manganese chloride results in increased abundance of the compound]] results in increased expression of FLAD1 mRNA (PMID 39836092)
- [[sodium arsenite results in increased abundance of Arsenic] co-treated with [manganese chloride results in increased abundance of the compound]] results in decreased expression of FLNB mRNA (PMID 39836092)
- [manganese chloride results in increased abundance of the compound] which results in decreased expression of FLOT2 mRNA (PMID 39836092)
- [[sodium arsenite results in increased abundance of Arsenic] co-treated with [manganese chloride results in increased abundance of the compound]] results in decreased expression of FLOT2 mRNA (PMID 39836092)
- [manganese chloride results in increased abundance of the compound] which results in decreased expression of FLT1 mRNA (PMID 39836092)
- [[sodium arsenite results in increased abundance of Arsenic] co-treated with [manganese chloride results in increased abundance of the compound]] results in decreased expression of FLYWCH1 mRNA (PMID 39836092)
- [manganese chloride results in increased abundance of the compound] which results in increased expression of FLYWCH2 mRNA (PMID 39836092)
- [[sodium arsenite results in increased abundance of Arsenic] co-treated with [manganese chloride results in increased abundance of the compound]] results in increased expression of FMN1 mRNA (PMID 39836092)
- [[sodium arsenite results in increased abundance of Arsenic] co-treated with [manganese chloride results in increased abundance of the compound]] results in decreased expression of FN3KRP mRNA (PMID 39836092)
- [manganese chloride results in increased abundance of the compound] which results in decreased expression of FNBP1L mRNA (PMID 39836092)
- [[sodium arsenite results in increased abundance of Arsenic] co-treated with [manganese chloride results in increased abundance of the compound]] results in decreased expression of FNBP1L mRNA (PMID 39836092)
- [manganese chloride results in increased abundance of the compound] which results in increased expression of FNBP4 mRNA (PMID 39836092)
- [[sodium arsenite results in increased abundance of Arsenic] co-treated with [manganese chloride results in increased abundance of the compound]] results in decreased expression of FNIP2 mRNA (PMID 39836092)
- [[sodium arsenite results in increased abundance of Arsenic] co-treated with [manganese chloride results in increased abundance of the compound]] results in increased expression of FNTA mRNA (PMID 39836092)
- the compound promotes the reaction [Tetradecanoylphorbol Acetate results in increased activity of [JUN protein binds to FOS protein]] (PMID 22561169)
- the compound promotes the reaction [Tetradecanoylphorbol Acetate results in increased expression of FOS protein] (PMID 22561169)
- [[sodium arsenite results in increased abundance of Arsenic] co-treated with [manganese chloride results in increased abundance of the compound]] results in increased expression of FOSL1 mRNA (PMID 39836092)
- [manganese chloride results in increased abundance of the compound] which results in increased expression of FOXB1 mRNA (PMID 39836092)
- [[sodium arsenite results in increased abundance of Arsenic] co-treated with [manganese chloride results in increased abundance of the compound]] results in increased expression of FOXB1 mRNA (PMID 39836092)
- [[sodium arsenite results in increased abundance of Arsenic] co-treated with [manganese chloride results in increased abundance of the compound]] results in increased expression of FOXC1 mRNA (PMID 39836092)
- [[sodium arsenite results in increased abundance of Arsenic] co-treated with [manganese chloride results in increased abundance of the compound]] results in increased expression of FOXD1 mRNA (PMID 39836092)
- [manganese chloride results in increased abundance of the compound] which results in increased expression of FOXF2 mRNA (PMID 39836092)
- [[sodium arsenite results in increased abundance of Arsenic] co-treated with [manganese chloride results in increased abundance of the compound]] results in increased expression of FOXF2 mRNA (PMID 39836092)
- [manganese chloride results in increased abundance of the compound] which results in decreased expression of FOXM1 mRNA (PMID 39836092)
- [[sodium arsenite results in increased abundance of Arsenic] co-treated with [manganese chloride results in increased abundance of the compound]] results in decreased expression of FOXM1 mRNA (PMID 39836092)
- [manganese chloride results in increased abundance of the compound] which results in increased expression of FOXN2 mRNA (PMID 39836092)
- [manganese chloride results in increased abundance of the compound] which results in increased expression of FPGT mRNA (PMID 39836092)
- [manganese chloride results in increased abundance of the compound] which results in increased expression of FRS3 mRNA (PMID 39836092)
- [manganese chloride results in increased abundance of the compound] which results in increased expression of FSAF1 mRNA (PMID 39836092)
- [[sodium arsenite results in increased abundance of Arsenic] co-treated with [manganese chloride results in increased abundance of the compound]] results in increased expression of FSD1 mRNA (PMID 39836092)
- [[sodium arsenite results in increased abundance of Arsenic] co-treated with [manganese chloride results in increased abundance of the compound]] results in increased expression of FTH1 mRNA (PMID 39836092)
- [[sodium arsenite results in increased abundance of Arsenic] co-treated with [manganese chloride results in increased abundance of the compound]] results in increased expression of FTL mRNA (PMID 39836092)
- [manganese chloride results in increased abundance of the compound] which results in increased expression of FUBP1 mRNA (PMID 39836092)
- [[sodium arsenite results in increased abundance of Arsenic] co-treated with [manganese chloride results in increased abundance of the compound]] results in increased expression of FUBP1 mRNA (PMID 39836092)
- [manganese chloride results in increased abundance of the compound] which results in decreased expression of FUT8 mRNA (PMID 39836092)
- [[sodium arsenite results in increased abundance of Arsenic] co-treated with [manganese chloride results in increased abundance of the compound]] results in increased expression of G6PD mRNA (PMID 39836092)
- [manganese chloride results in increased abundance of the compound] which results in decreased expression of GAA mRNA (PMID 39836092)
- [[sodium arsenite results in increased abundance of Arsenic] co-treated with [manganese chloride results in increased abundance of the compound]] results in decreased expression of GAB1 mRNA (PMID 39836092)
- [[sodium arsenite results in increased abundance of Arsenic] co-treated with [manganese chloride results in increased abundance of the compound]] results in increased expression of GABARAPL1 mRNA (PMID 39836092)
- [manganese chloride results in increased abundance of the compound] which results in increased expression of GABARAPL2 mRNA (PMID 39836092)
- [[sodium arsenite results in increased abundance of Arsenic] co-treated with [manganese chloride results in increased abundance of the compound]] results in increased expression of GABARAPL2 mRNA (PMID 39836092)
- [manganese chloride results in increased abundance of the compound] which results in increased expression of GABBR2 protein (PMID 32659473)
- [manganese chloride results in increased abundance of the compound] which results in increased expression of GABPB1 mRNA (PMID 39836092)
- [[sodium arsenite results in increased abundance of Arsenic] co-treated with [manganese chloride results in increased abundance of the compound]] results in decreased expression of GABPB2 mRNA (PMID 39836092)
- [manganese chloride results in increased abundance of the compound] which results in decreased expression of GABRA1 protein (PMID 32659473)
- [manganese chloride results in increased abundance of the compound] which results in increased expression of GABRA5 mRNA (PMID 39836092)
- [[sodium arsenite results in increased abundance of Arsenic] co-treated with [manganese chloride results in increased abundance of the compound]] results in increased expression of GABRA5 mRNA (PMID 39836092)
- [[sodium arsenite results in increased abundance of Arsenic] co-treated with [manganese chloride results in increased abundance of the compound]] results in decreased expression of GABRQ mRNA (PMID 39836092)
- [[sodium arsenite results in increased abundance of Arsenic] co-treated with [manganese chloride results in increased abundance of the compound]] results in increased expression of GADD45A mRNA (PMID 39836092)
- [manganese chloride results in increased abundance of the compound] which results in increased expression of GAL mRNA (PMID 39836092)
- [[sodium arsenite results in increased abundance of Arsenic] co-treated with [manganese chloride results in increased abundance of the compound]] results in increased expression of GAL mRNA (PMID 39836092)
- [manganese chloride results in increased abundance of the compound] which results in increased expression of GALNT13 mRNA (PMID 39836092)
- [[sodium arsenite results in increased abundance of Arsenic] co-treated with [manganese chloride results in increased abundance of the compound]] results in increased expression of GALNT13 mRNA (PMID 39836092)
- [[sodium arsenite results in increased abundance of Arsenic] co-treated with [manganese chloride results in increased abundance of the compound]] results in decreased expression of GALNT16 mRNA (PMID 39836092)
- [[sodium arsenite results in increased abundance of Arsenic] co-treated with [manganese chloride results in increased abundance of the compound]] results in decreased expression of GALNT2 mRNA (PMID 39836092)
- [[sodium arsenite results in increased abundance of Arsenic] co-treated with [manganese chloride results in increased abundance of the compound]] results in decreased expression of GALNT7 mRNA (PMID 39836092)
- [[sodium arsenite results in increased abundance of Arsenic] co-treated with [manganese chloride results in increased abundance of the compound]] results in decreased expression of GALT mRNA (PMID 39836092)
- [[sodium arsenite results in increased abundance of Arsenic] co-treated with [manganese chloride results in increased abundance of the compound]] results in increased expression of GAR1 mRNA (PMID 39836092)
- [manganese chloride results in increased abundance of the compound] which results in increased expression of GARNL3 mRNA (PMID 39836092)
- [[sodium arsenite results in increased abundance of Arsenic] co-treated with [manganese chloride results in increased abundance of the compound]] results in decreased expression of GAS7 mRNA (PMID 39836092)
- [manganese chloride results in increased abundance of the compound] which results in increased expression of GATB mRNA (PMID 39836092)
- [[sodium arsenite results in increased abundance of Arsenic] co-treated with [manganese chloride results in increased abundance of the compound]] results in increased expression of GATB mRNA (PMID 39836092)
- [[sodium arsenite results in increased abundance of Arsenic] co-treated with [manganese chloride results in increased abundance of the compound]] results in increased expression of GBE1 mRNA (PMID 39836092)
- [[sodium arsenite results in increased abundance of Arsenic] co-treated with [manganese chloride results in increased abundance of the compound]] results in increased expression of GCFC2 mRNA (PMID 39836092)
- [manganese chloride results in increased abundance of the compound] which results in decreased expression of GCLM mRNA (PMID 38503349)
- [[sodium arsenite results in increased abundance of Arsenic] co-treated with [manganese chloride results in increased abundance of the compound]] results in increased expression of GCLM mRNA (PMID 39836092)
- [[sodium arsenite results in increased abundance of Arsenic] co-treated with [manganese chloride results in increased abundance of the compound]] results in increased expression of GCNT2 mRNA (PMID 39836092)
- [[sodium arsenite results in increased abundance of Arsenic] co-treated with [manganese chloride results in increased abundance of the compound]] results in decreased expression of GDPGP1 mRNA (PMID 39836092)
- [[sodium arsenite results in increased abundance of Arsenic] co-treated with [manganese chloride results in increased abundance of the compound]] results in increased expression of GEMIN5 mRNA (PMID 39836092)
- [manganese chloride results in increased abundance of the compound] which results in increased expression of GEMIN6 mRNA (PMID 39836092)
- [[sodium arsenite results in increased abundance of Arsenic] co-treated with [manganese chloride results in increased abundance of the compound]] results in increased expression of GEMIN6 mRNA (PMID 39836092)
- [manganese chloride results in increased abundance of the compound] which results in increased expression of GEN1 mRNA (PMID 39836092)
- [manganese chloride results in increased abundance of the compound] which results in decreased expression of GET4 mRNA (PMID 39836092)
- [[sodium arsenite results in increased abundance of Arsenic] co-treated with [manganese chloride results in increased abundance of the compound]] results in decreased expression of GET4 mRNA (PMID 39836092)
- [manganese chloride results in increased abundance of the compound] which results in increased expression of GFM2 mRNA (PMID 39836092)
- [[sodium arsenite results in increased abundance of Arsenic] co-treated with [manganese chloride results in increased abundance of the compound]] results in increased expression of GFM2 mRNA (PMID 39836092)
- [[sodium arsenite results in increased abundance of Arsenic] co-treated with [manganese chloride results in increased abundance of the compound]] results in increased expression of GFOD2 mRNA (PMID 39836092)
- [manganese chloride results in increased abundance of the compound] which results in decreased expression of GFOD3P mRNA (PMID 39836092)
- [[sodium arsenite results in increased abundance of Arsenic] co-treated with [manganese chloride results in increased abundance of the compound]] results in decreased expression of GFOD3P mRNA (PMID 39836092)
- [[sodium arsenite results in increased abundance of Arsenic] co-treated with [manganese chloride results in increased abundance of the compound]] results in increased expression of GFPT2 mRNA (PMID 39836092)
- [[sodium arsenite results in increased abundance of Arsenic] co-treated with [manganese chloride results in increased abundance of the compound]] results in increased expression of GHITM mRNA (PMID 39836092)
- [[sodium arsenite results in increased abundance of Arsenic] co-treated with [manganese chloride results in increased abundance of the compound]] results in decreased expression of GID8 mRNA (PMID 39836092)
- [[sodium arsenite results in increased abundance of Arsenic] co-treated with [manganese chloride results in increased abundance of the compound]] results in increased expression of GLA mRNA (PMID 39836092)
- [manganese chloride results in increased abundance of the compound] which results in decreased expression of GLI3 mRNA (PMID 39836092)
- [[sodium arsenite results in increased abundance of Arsenic] co-treated with [manganese chloride results in increased abundance of the compound]] results in decreased expression of GLI3 mRNA (PMID 39836092)
- [[sodium arsenite results in increased abundance of Arsenic] co-treated with [manganese chloride results in increased abundance of the compound]] results in increased expression of GLIPR1 mRNA (PMID 39836092)
- [[sodium arsenite results in increased abundance of Arsenic] co-treated with [manganese chloride results in increased abundance of the compound]] results in decreased expression of GLIPR2 mRNA (PMID 39836092)
- [manganese chloride results in increased abundance of the compound] which results in increased expression of GLS mRNA (PMID 39836092)
- [[sodium arsenite results in increased abundance of Arsenic] co-treated with [manganese chloride results in increased abundance of the compound]] results in decreased expression of GLT8D1 mRNA (PMID 39836092)
- [manganese chloride results in increased abundance of the compound] which results in increased expression of GLUD2 mRNA (PMID 39836092)
- [[sodium arsenite results in increased abundance of Arsenic] co-treated with [manganese chloride results in increased abundance of the compound]] results in increased expression of GLUD2 mRNA (PMID 39836092)
- [[sodium arsenite results in increased abundance of Arsenic] co-treated with [manganese chloride results in increased abundance of the compound]] results in decreased expression of GMEB1 mRNA (PMID 39836092)
- [[sodium arsenite results in increased abundance of Arsenic] co-treated with [manganese chloride results in increased abundance of the compound]] results in increased expression of GMPPA mRNA (PMID 39836092)
- [manganese chloride results in increased abundance of the compound] which results in increased expression of GNA11 mRNA (PMID 39836092)
- [[sodium arsenite results in increased abundance of Arsenic] co-treated with [manganese chloride results in increased abundance of the compound]] results in decreased expression of GNAZ mRNA (PMID 39836092)
- [manganese chloride results in increased abundance of the compound] which results in increased expression of GNG10 mRNA (PMID 39836092)
- [manganese chloride results in increased abundance of the compound] which results in increased expression of GNG12 mRNA (PMID 39836092)
- [manganese chloride results in increased abundance of the compound] which results in decreased expression of GNG7 mRNA (PMID 39836092)
- [[sodium arsenite results in increased abundance of Arsenic] co-treated with [manganese chloride results in increased abundance of the compound]] results in decreased expression of GNG7 mRNA (PMID 39836092)
- [manganese chloride results in increased abundance of the compound] which results in increased expression of GNL2 mRNA (PMID 39836092)
- [[sodium arsenite results in increased abundance of Arsenic] co-treated with [manganese chloride results in increased abundance of the compound]] results in increased expression of GNL2 mRNA (PMID 39836092)
- [[sodium arsenite results in increased abundance of Arsenic] co-treated with [manganese chloride results in increased abundance of the compound]] results in increased expression of GNL3L mRNA (PMID 39836092)
- [manganese chloride results in increased abundance of the compound] which results in increased expression of GNPDA2 mRNA (PMID 39836092)
- [[sodium arsenite results in increased abundance of Arsenic] co-treated with [manganese chloride results in increased abundance of the compound]] results in increased expression of GNPDA2 mRNA (PMID 39836092)
- [[sodium arsenite results in increased abundance of Arsenic] co-treated with [manganese chloride results in increased abundance of the compound]] results in increased expression of GOLGA4 mRNA (PMID 39836092)
- [manganese chloride results in increased abundance of the compound] which results in decreased expression of GOLGA6L3P mRNA (PMID 39836092)
- [[sodium arsenite results in increased abundance of Arsenic] co-treated with [manganese chloride results in increased abundance of the compound]] results in decreased expression of GOLGB1 mRNA (PMID 39836092)
- [[sodium arsenite results in increased abundance of Arsenic] co-treated with [manganese chloride results in increased abundance of the compound]] results in increased expression of GPATCH4 mRNA (PMID 39836092)
- [manganese chloride results in increased abundance of the compound] which results in increased expression of GPBP1L1 mRNA (PMID 39836092)
- [[sodium arsenite results in increased abundance of Arsenic] co-treated with [manganese chloride results in increased abundance of the compound]] results in increased expression of GPC1 mRNA (PMID 39836092)
- [manganese chloride results in increased abundance of the compound] which results in decreased expression of GPCPD1 mRNA (PMID 39836092)
- [[sodium arsenite results in increased abundance of Arsenic] co-treated with [manganese chloride results in increased abundance of the compound]] results in decreased expression of GPCPD1 mRNA (PMID 39836092)
- [manganese chloride results in increased abundance of the compound] which results in decreased expression of GPHN mRNA (PMID 39836092)
- [[sodium arsenite results in increased abundance of Arsenic] co-treated with [manganese chloride results in increased abundance of the compound]] results in decreased expression of GPHN mRNA (PMID 39836092)
- [manganese chloride results in increased abundance of the compound] which results in decreased expression of GPKOW mRNA (PMID 39836092)
- [[sodium arsenite results in increased abundance of Arsenic] co-treated with [manganese chloride results in increased abundance of the compound]] results in increased expression of GPN2 mRNA (PMID 39836092)
- [[sodium arsenite results in increased abundance of Arsenic] co-treated with [manganese chloride results in increased abundance of the compound]] results in increased expression of GPR176 mRNA (PMID 39836092)
- [manganese chloride results in increased abundance of the compound] which results in decreased expression of GPR3 mRNA (PMID 39836092)
- [[sodium arsenite results in increased abundance of Arsenic] co-treated with [manganese chloride results in increased abundance of the compound]] results in increased expression of GPRC5B mRNA (PMID 39836092)
- [[sodium arsenite results in increased abundance of Arsenic] co-treated with [manganese chloride results in increased abundance of the compound]] results in decreased expression of GPX1 mRNA (PMID 39836092)
- [[sodium arsenite results in increased abundance of Arsenic] co-treated with [manganese chloride results in increased abundance of the compound]] results in decreased expression of GPX4 mRNA (PMID 39836092)
- [manganese chloride results in increased abundance of the compound] which results in increased expression of GPX8 mRNA (PMID 39836092)
- [[sodium arsenite results in increased abundance of Arsenic] co-treated with [manganese chloride results in increased abundance of the compound]] results in increased expression of GPX8 mRNA (PMID 39836092)
- [[sodium arsenite results in increased abundance of Arsenic] co-treated with [manganese chloride results in increased abundance of the compound]] results in decreased expression of GRAMD1C mRNA (PMID 39836092)
- [[sodium arsenite results in increased abundance of Arsenic] co-treated with [manganese chloride results in increased abundance of the compound]] results in increased expression of GREM1 mRNA (PMID 39836092)
- [[sodium arsenite results in increased abundance of Arsenic] co-treated with [manganese chloride results in increased abundance of the compound]] results in decreased expression of GRHPR mRNA (PMID 39836092)
- [[sodium arsenite results in increased abundance of Arsenic] co-treated with [manganese chloride results in increased abundance of the compound]] results in increased expression of GRINA mRNA (PMID 39836092)
- [[sodium arsenite results in increased abundance of Arsenic] co-treated with [manganese chloride results in increased abundance of the compound]] results in increased expression of GRIPAP1 mRNA (PMID 39836092)
- [[sodium arsenite results in increased abundance of Arsenic] co-treated with [manganese chloride results in increased abundance of the compound]] results in increased expression of GRK6 mRNA (PMID 39836092)
- [[sodium arsenite results in increased abundance of Arsenic] co-treated with [manganese chloride results in increased abundance of the compound]] results in increased expression of GRPEL1 mRNA (PMID 39836092)
- [[sodium arsenite results in increased abundance of Arsenic] co-treated with [manganese chloride results in increased abundance of the compound]] results in increased expression of GRWD1 mRNA (PMID 39836092)
- [[sodium arsenite results in increased abundance of Arsenic] co-treated with [manganese chloride results in increased abundance of the compound]] results in increased expression of GSK3A mRNA (PMID 39836092)
- [manganese chloride results in increased abundance of the compound] which results in decreased expression of GSN mRNA (PMID 39836092)
- [[sodium arsenite results in increased abundance of Arsenic] co-treated with [manganese chloride results in increased abundance of the compound]] results in decreased expression of GSN mRNA (PMID 39836092)
- [manganese chloride results in increased abundance of the compound] which results in increased expression of GSR mRNA (PMID 39836092)
- [[sodium arsenite results in increased abundance of Arsenic] co-treated with [manganese chloride results in increased abundance of the compound]] results in increased expression of GSR mRNA (PMID 39836092)
- [manganese chloride results in increased abundance of the compound] which results in increased expression of GSTA4 mRNA (PMID 39836092)
- [[sodium arsenite results in increased abundance of Arsenic] co-treated with [manganese chloride results in increased abundance of the compound]] results in increased expression of GSTA4 mRNA (PMID 39836092)
- GSTP1 gene polymorphism affects the susceptibility to the compound (PMID 30930959)
- [[sodium arsenite results in increased abundance of Arsenic] co-treated with [manganese chloride results in increased abundance of the compound]] results in increased expression of GTF2B mRNA (PMID 39836092)
- [manganese chloride results in increased abundance of the compound] which results in increased expression of GTF2E1 mRNA (PMID 39836092)

Compound: Manganese (MeSH D008345)
